Relations of Homo sapiens BMX in PhosphoSitePlus, through Pathway Commons

BMX controls phosphorylation of BAK1 [PMID 20959805, 23189150, 25649765]; BCAR1 [PMID 21937722]; FGFR1 [PMID 8622701, 12601080, 15316024, 16507368, 16946300, 18083107 and 22 more]; MET [PMID 1655790, 7961992, 8208547, 8302603, 8547236, 10490849 and 45 more]; PAK1 [PMID 17726028, 20736484, 21566085, 21719533, 23340249, 25125660 and 4 more]; PTK2 [PMID 7597091, 10821872, 10958798, 11027591, 11035755, 11313859 and 175 more]; RUFY1 [PMID 11877430]; TNK2 [PMID 12522270, 15951569, 16946300, 17016520, 17360941, 17389395 and 23 more].
BMX has its phosphorylation controlled by BTK [PMID 12573241]; ITK [PMID 12573241]; SRC [PMID 10688651, 14532277, 27601470]; TEC [PMID 12573241].
BMX has its state changed by SRC [PMID 10688651, 11331870, 14532277, 27601470].